A biochemical reaction

Equation
16-Methoxytabersonine + [Reduced NADPH---hemoprotein reductase] + Oxygen <=> (3R)-3-Hydroxy-16-methoxy-1,2-didehydro-2,3-dihydrotabersonine + [Oxidized NADPH---hemoprotein reductase] + H2O

Compounds
  H2O (C00001, H2O)
  Oxygen (C00007, O2)
  [Reduced NADPH---hemoprotein reductase] (C03024)
  [Oxidized NADPH---hemoprotein reductase] (C03161)
  16-Methoxytabersonine (C11675, C22H26N2O3)
  (3R)-3-Hydroxy-16-methoxy-1,2-didehydro-2,3-dihydrotabersonine (C21678, C22H26N2O4)

Pathways
  Indole alkaloid biosynthesis (map00901)
  Metabolic pathways (map01100)
  Biosynthesis of secondary metabolites (map01110)

Modules
  Vindoline biosynthesis, tabersonine => vindoline (M00965)

Name of this reaction: 16-methoxytabersonine,[reduced NADPH---hemoprotein reductase]:oxygen oxidoreductase (3-hydroxylating)
KEGG reaction R11810

Enzymes
  tabersonine 3-oxygenase (EC 1.14.14.50)

Orthologs
  tabersonine 3-oxygenase (CYP71D1, K22365)

Cross-references
  RHEA: 52483
